Relations of Homo sapiens PPP6R1 in Comparative Toxicogenomics Database, through Pathway Commons
This database curates links between chemicals and genes. Its gene-to-gene pairs are inferred by rule, often only because both genes are linked to the same chemical, so the cited papers may not show a direct effect.

PPP6R1 is affected by 17beta-estradiol [PMID 22574217]; 2,2',4,4'-Tetrabromodiphenyl ether [PMID 31675489]; 2,4,6-tribromophenol [PMID 31675489]; 2,4-dibromophenyl 2,4,6-tribromophenyl ether [PMID 31675489]; 2-palmitoylglycerol [PMID 37199045]; 3,3',5,5'-tetrabromobisphenol A [PMID 31675489]; CGP 52608 [PMID 28238834]; FR900359 [PMID 37730182]; acrolein [PMID 32699268]; alpha-pinene [PMID 32699268]; aristolochic acid A [PMID 33212167]; benzo[e]pyrene [PMID 30157460]; bisphenol A [PMID 31675489]; cobalt dichloride [PMID 19320972]; cyclosporin A [PMID 25562108]; decabromodiphenyl ether [PMID 31675489]; dicrotophos [PMID 28302478]; lead(0) [PMID 19921347]; methapyrilene [PMID 30157460]; nickel atom [PMID 25583101]; ozone [PMID 32699268]; silicon dioxide [PMID 25895662]; temozolomide [PMID 31758290]; urethane [PMID 28818685]; valproic acid [PMID 23179753].
PPP6R1 is affected by volatile organic compound [PMID 32699268].
PPP6R1 is in a complex with RORA.